Methyl-CpG-binding domain protein 3 (gene MBD3, UniProt Q9Z2D8, HMDBP12761); also called Methyl-CpG-binding protein MBD3

Organism: Mus musculus
Specific function: Acts as transcriptional repressor and plays a role in gene silencing. Does not bind DNA by itself. Binds to DNA with a preference for sites containing methylated CpG dinucleotides (in vitro). Binds to a lesser degree DNA containing unmethylated CpG dinucleotides (By similarity). Recruits histone deacetylases and DNA methyltransferases.
Domains: MBD (PF01429), MBD_C (PF14048), MBDa (PF16564)

Associated metabolites:
CpG dinucleotides

Gene Ontology:
Biological process: negative regulation of transcription from RNA polymerase II promoter; histone acetylation; response to nutrient levels; methylation-dependent chromatin silencing; embryonic organ development; tissue development; regulation of DNA methylation; heart development; aging; brain development; response to estradiol stimulus; in utero embryonic development
Cellular component: protein-containing complex; heterochromatin; nucleus; cytoplasm; NuRD complex; chromatin; nucleoplasm
Molecular function: chromatin binding; methyl-CpG binding; DNA binding

References:
PMID 15489334, PMID 9774669, PMID 10441743, PMID 14610093, PMID 21183079